Contraceptives, Oral
organism not stated, Comparative Toxicogenomics Database, MeSH D003276

Contraceptives, Oral results in increased expression of protein:
- F10, F2, F7, F9 (PMID 5700392)
